EC 3.1.1.13: sterol esterase (BRENDA) (part 10 of 10)

Names used (continued):
- Nceh1; Mus musculus, Homo sapiens [Ohta 2011, Igarashi 2010a, Sekiya 2011, Sakai 2014]
- neutral CE hydrolase; Homo sapiens [Igarashi 2010a]
- neutral CE hydrolase 1; Mus musculus [Sakai 2014]
- neutral cholesterol ester hydrolase; Homo sapiens, Mus musculus [Okazaki 2008, Igarashi 2010b]
- neutral cholesterol ester hydrolase 1; Mus musculus, Homo sapiens [Ohta 2011, Igarashi 2010a, Sekiya 2011]
- neutral cholesterol esterase; Mus musculus, Homo sapiens, Oryctolagus cuniculus [Tomita 1996, Negre 1987, Hajjar 1983]
- neutral cholesteryl ester hydrolase; Rattus norvegicus [Kraemer 2002]
- neutral cholesteryl ester hydrolase 1; Mus musculus [Sakai 2014]
- non-specific lipase; Sus scrofa [Lin 2011]
- nonspecific lipase; Sus scrofa [Heynekamp 2008]
- OPE; Ophiostoma piceae [Calero-Rueda 2009]
- pancreatic carboxyl ester hydrolase; Sus scrofa [Walters 2001]
- pancreatic cholesterol esterase; Sus scrofa [Heynekamp 2008, Li 2010, Brown 2010]
- Pancreatic lysophospholipase; Sus scrofa [Heynekamp 2008]
- PCE; Sus scrofa [Brown 2010]
- sterol ester acyl hydrolase; Bos taurus [Smith 2001]
- Sterol esterase; Ophiostoma piceae [Calero-Rueda 2009]
- testicular temperature-labile cholesteryl ester hydrolase; Rattus sp. [Wee 1993]
- TLCEH; Rattus sp. [Wee 1993]

References:
[Wee 1993] Wee, S.; McLean Grogan, W. Testicular temperature-labile cholesteryl ester hydrolase (1993), J. Biol. Chem., 268, 8158-8163.
[Tomita 1996] Tomita, T.; Sawamura, F.; Uetsuka, R.; Chiba, T.; Miura, S.; Ikeda, M.; Tomita, I. Inhibition of cholesterylester accumulation by 17beta-estradiol in macrophages through activation of neutral cholesterol esterase (1996), Biochim. Biophys. Acta, 1300, 210-218.
[Negre 1987] Negre, A.; Salvayre, R.; Rogalle, P.; Dang, Q.Q.; Douste-Blazy, L. Acyl-chain specificity and properties of cholesterol esterases from normal and Wolman lymphoid cell lines (1987), Biochim. Biophys. Acta, 918, 76-82.
[Hajjar 1983] Hajjar, D.P.; Minick, C.R.; Fowler, S. Arterial neutral cholesteryl esterase. A hormone-sensitive enzyme distinct from lysosomal cholesteryl esterase (1983), J. Biol. Chem., 258, 192-198.
[Smith 2001] Smith, R.E.; Burmaster, S.; Glaros, A.G.; Eick, J.D.; Walde, P.; Kostoryz, E.L.; Yourtee, D.M. Aromatic dental monomers affect the activity of cholesterol esterase (2001), Biochim. Biophys. Acta, 1550, 100-106.
[Kraemer 2002] Kraemer, F.B.; Shen, W.J.; Natu, V.; Patel, S.; Osuga, J.; Ishibashi, S.; Azhar, S. Adrenal neutral cholesteryl ester hydrolase: identification, subcellular distribution, and sex differences (2002), Endocrinology, 143, 801-806.
[Walters 2001] Walters, M.P.; Conway, S.P. Cholesterol esterase activities in commercial pancreatic enzyme preparations and implications for use in pancreatic insufficient cystic fibrosis (2001), J. Clin. Pharm. Ther., 26, 425-431.
[Heynekamp 2008] Heynekamp, J.J.; Hunsaker, L.A.; Vander Jagt, T.A.; Royer, R.E.; Deck, L.M.; Vander Jagt, D.L. Isocoumarin-based inhibitors of pancreatic cholesterol esterase (2008), Bioorg. Med. Chem., 16, 5285-5294.
[Okazaki 2008] Okazaki, H.; Igarashi, M.; Nishi, M.; Sekiya, M.; Tajima, M.; Takase, S.; Takanashi, M.; Ohta, K.; Tamura, Y.; Okazaki, S.; Yahagi, N.; Ohashi, K.; Amemiya-Kudo, M.; Nakagawa, Y.; Nagai, R.; Kadowaki, T.; Osuga, J.; Ishibashi, S. Identification of neutral cholesterol ester hydrolase, a key enzyme removing cholesterol from macrophages (2008), J. Biol. Chem., 283, 33357-33364.
[Calero-Rueda 2009] Calero-Rueda, O.; Barba, V.; Rodriguez, E.; Plou, F.; Martinez, A.T.; Martinez, M.J. Study of a sterol esterase secreted by Ophiostoma piceae: sequence, model and biochemical properties (2009), Biochim. Biophys. Acta, 1794, 1099-1106.
[Li 2010] Li, B.; Zhou, B.; Lu, H.; Ma, L.; Peng, A.Y. Phosphaisocoumarins as a new class of potent inhibitors for pancreatic cholesterol esterase (2010), Eur. J. Med. Chem., 45, 1955-1963.
[Ohta 2011] Ohta, K.; Sekiya, M.; Uozaki, H.; Igarashi, M.; Takase, S.; Kumagai, M.; Takanashi, M.; Takeuchi, Y.; Izumida, Y.; Kubota, M.; Nishi, M.; Okazaki, H.; Iizuka, Y.; Yahagi, N.; Yagyu, H.; Fukayama, M.; Kadowaki, T.; Ohashi, K.; Ishibashi, S.; Osuga, J. Abrogation of neutral cholesterol ester hydrolytic activity causes adrenal enlargement (2011), Biochem. Biophys. Res. Commun., 404, 254-260.
[Igarashi 2010a] Igarashi, M.; Osuga, J.; Uozaki, H.; Sekiya, M.; Nagashima, S.; Takahashi, M.; Takase, S.; Takanashi, M.; Li, Y.; Ohta, K.; Kumagai, M.; Nishi, M.; Hosokawa, M.; Fledelius, C.; Jacobsen, P.; Yagyu, H.; Fukayama, M.; Nagai, R.; Kadowaki, T.; Ohashi, K.; Ishibashi, S. The critical role of neutral cholesterol ester hydrolase 1 in cholesterol removal from human macrophages (2010), Circ. Res., 107, 1387-1395.
[Sekiya 2011] Sekiya, M.; Osuga, J.; Igarashi, M.; Okazaki, H.; Ishibashi, S. The role of neutral cholesterol ester hydrolysis in macrophage foam cells (2011), J. Artheroscler. Thromb., 18, 359-364.
[Igarashi 2010b] Igarashi, M.; Osuga, J.; Isshiki, M.; Sekiya, M.; Okazaki, H.; Takase, S.; Takanashi, M.; Ohta, K.; Kumagai, M.; Nishi, M.; Fujita, T.; Nagai, R.; Kadowaki, T.; Ishibashi, S. Targeting of neutral cholesterol ester hydrolase to the endoplasmic reticulum via its N-terminal sequence (2010), J. Lipid Res., 51, 274-285.
[Brown 2010] Brown, A.; Hang, J.; Dussault, P.; Carr, T. Plant sterol and stanol substrate specificity of pancreatic cholesterol esterase (2010), J. Nutr. Biochem., 21, 736-740.
[Lin 2011] Lin, M.C.; Yeh, S.J.; Chen, I.R.; Lin, G. Stereoselective inhibition of cholesterol esterase by enantiomers of exo- and endo-2-norbornyl-N-n-butylcarbamates (2011), Protein J., 30, 220-227.
[Sakai 2014] Sakai, K.; Igarashi, M.; Yamamuro, D.; Ohshiro, T.; Nagashima, S.; Takahashi, M.; Enkhtuvshin, B.; Sekiya, M.; Okazak, H.; Osuga, J.I.; Ishibashi, S. Critical role of neutral cholesteryl ester hydrolase 1 in cholesteryl ester hydrolysis in murine macrophages (2014), J. Lipid Res., 55, 2033-2040.